S-[(2E,6E)-farnesyl]-L-cysteine zwitterion (Homo sapiens): relations recorded in HumanCyc
These relations were computed from reaction records, so a cited paper may support only one of the underlying steps.

S-[(2E,6E)-farnesyl]-L-cysteine zwitterion is used to produce (2-trans,6-trans)-farnesal; L-cysteine zwitterion; hydrogen peroxide.